Reaction: H2O + O2 + L-Leucine methyl ester <-> NH3 + H2O2 + 4-Methyl-2-oxopentanoate methyl ester (SABIO-RK)
MetaNetX Reaction: MNXR129404

Ophiophagus hannah: L-amino-acid oxidase (EC 1.4.3.2).
  H2O + L-Leucine methyl ester + O2 => H2O2 + 4-Methyl-2-oxopentanoate methyl ester + NH3; rate law Michaelis-Menten; pH 8.5, 25 °C; kcat/Km(L-Leucine methyl ester) 1.596e+04 M^-1 s^-1, kcat 51.5 s^-1, Km(L-Leucine methyl ester) 0.00323 M, concentration(unknown compound) 0.005 mg/ml